Pathway figure: TGFB and TGFB/Smad Signaling in the Interactions between Echinococcus multilocularis and Its Hosts
Paper: TGF-β and TGF-β/Smad Signaling in the Interactions between Echinococcus multilocularis and Its Hosts. Junhua Wang, et al. PLoS One. 2013;8(2):e55379. PMC3566151, F1
Possible Homo sapiens genes, matched automatically to the figure's text: CD4, SMAD2, SMAD3, SMAD4

Caption: . The TGF-β/Smad pathway; hypothesis for its involvement in the host-parasite relationship in E. multilocularis infection.
